One subsystem of Curated model of A. baumannii ATCC 19606 (BioModels MODEL2406250008), a genome-scale metabolic model of Acinetobacter baumannii ATCC 19606 = CIP 70.34 = JCM 6841: 1 reaction and 1 gene.

reaction | equation | compartment | EC | gene rule | PMID
4-(2-Aminoethyl)-1,2-benzenediol:oxygen oxidoreductase(deaminating)(flavin-containing) | Dopamine + Oxygen + H2O <-> 3,4-Dihydroxyphenylacetaldehyde + Ammonia + Hydrogen peroxide | cytoplasm | 1.4.3.4, 1.4.3.21, 1.4.9.2 | PROKKA_02776 | -

Subsystem: Tyrosine metabolism; rn00950 Isoquinoline alkaloid biosynthesis; rn01100 Metabolic pathways; rn01110 Biosynthesis of secondary metabolites